Organism: Homo sapiens

Regulation collected from pathway and interaction resources:
- STAT6 (Signal transducer and activator of transcription 6) regulates transcription of [this gene product] [PAZAR; PMID 21828071]
- Binding partners, no direction known: VCP [BioGRID, ELM, HINT, Lit-BM-17; PMID 21909394, 21914798, 24100225, 35271311, 17872946]

Intercellular roles and location: intracellular, plasma membrane

Target: SVIP
Identifier: Q8NHG7
Protein name: Small VCP/p97-interacting protein